Subunit: CARD8
Organism: Homo sapiens

Complexes listed under this subunit:
- CARD8 x12 [PDB; PDB:6xkj, PDB:6k9f]